Succinate dehydrogenase [ubiquinone] iron-sulfur subunit, mitochondrial (SDH2, YLL041C, UniProt P21801); also called Iron-sulfur subunit of complex II, Ip

Organism: Saccharomyces cerevisiae S288C
EC: 1.3.5.1
Location: Mitochondrion inner membrane; Peripheral membrane protein; Matrix side
General function: Involved in 2 iron, 2 sulfur cluster binding
Specific function: Subunit of succinate dehydrogenase (SDH) that is involved in complex II of the mitochondrial electron transport chain and is responsible for transferring electrons from succinate to ubiquinone (coenzyme Q). SDH1 and SDH2 form the catalytic dimer. Electrons flow from succinate to the FAD bound to SDH1, and sequentially through the iron-sulfur clusters bound to SDH2 and enter the membrane dimer formed by SDH3 and SDH4

Reactions
Succinic acid + Coenzyme Q10 + FAD <=> Fumaric acid + QH2 + FADH2

Pathways
Citric Acid Cycle 1434561204 (PW000970); Oxidative phosphorylation (PW002461); TCA Cycle (PW002377); Citrate cycle (TCA cycle) (ec00020); Oxidative phosphorylation (ec00190)

Metabolites
Ubiquinone Q1; Fumaric acid; FAD; Succinic acid; FADH2; Ubiquinone-6; ubiquinol; Ubiquinol-6; Coenzyme Q10

Gene Ontology
Function: catalytic activity; binding; metal cluster binding; iron-sulfur cluster binding; oxidoreductase activity; electron carrier activity
Process: acetyl-CoA catabolic process; tricarboxylic acid cycle; metabolic process; cellular metabolic process; oxidation reduction; cofactor metabolic process; coenzyme metabolic process; acetyl-CoA metabolic process

References
PMID 2191948, PMID 9169871, PMID 17322287, PMID 2494655, PMID 1390628, PMID 11803020, PMID 14562106, PMID 14672929